alpha-Amino acid (cpd03077) in ModelSEED biochemistry

formula C2H4NO2R, charge 0, mass 74.0; SMILES *C([NH3+])C(=O)[O-]

Synonyms: Amino-Acids; a polar amino acid; an alpha-amino acid; an amino acid

KEGG C05167; MetaCyc Amino-Acids; ChEBI 62031, 78608

Formed in:
- L-Aspartate <=> alpha-Amino acid (rxn00349)
- Glycine <=> H+ + alpha-Amino acid (rxn04467)
- L-Glutamate + 2-Oxo acid <=> 2-Oxoglutarate + alpha-Amino acid (rxn05977)
- H2O + alpha-Amino acid ester <=> Alcohol + H+ + alpha-Amino acid (rxn06615, EC 3.1.1.43)
- L-Aspartate + 2-Oxo acid <=> Oxaloacetate + alpha-Amino acid (rxn14151, EC 2.6.1.-)
- H2O + Peptide-with-penultimate-Glycine <=> alpha-Amino acid + Peptide-with-C-terminal-Glycine (rxn43306, EC 3.4.17.4)
- H2O + DIPEPTIDES <=> 2 alpha-Amino acid (rxn47551, EC 3.4.13.17)
- H2O [inside] + ATP [inside] + alpha-Amino acid [outside] => ADP [inside] + Phosphate [inside] + H+ [inside] + alpha-Amino acid [inside] (rxn48922)
- alpha-Amino acid [inside] <=> alpha-Amino acid [outside] (rxn58613)
Consumed in:
- alpha-Amino acid <=> NH3 + 2,3-Ene acid (rxn04138, EC 4.3.1.10, 4.3.1.23)
- H2O + NAD + alpha-Amino acid <=> NADH + NH3 + H+ + 2-Oxo acid (rxn05778, EC 1.4.1.1, 1.4.1.10)
- H2O + NADP + alpha-Amino acid <=> NADPH + NH3 + H+ + 2-Oxo acid (rxn05779, EC 1.4.1.1, 1.4.1.10)
- H2O + alpha-Amino acid + A <=> NH3 + AH2 + 2-Oxo acid (rxn05980, EC 1.4.99.1)
- H2O + O2 + alpha-Amino acid <=> NH3 + H2O2 + 2-Oxo acid (rxn07053, EC 1.4.3.1, 1.4.3.11)
- alpha-Amino acid <=> NH3 + 2-Oxo acid (rxn07054, EC 4.3.1.17, 4.3.1.18)
- alpha-Amino acid + 5-L-GLUTAMYL-PEPTIDE <=> H+ + 5-L-Glutamyl amino acid + Peptides-holder (rxn47766)
- alpha-Amino acid + 4-(4-hydroxyphenyl)-2-oxobutanoate <=> 2-Oxo acid + L-Homotyrosine (rxn48453)
- alpha-Amino acid + an N-terminal (5-L-glutamyl)-[peptide] <=> 5-L-Glutamyl amino acid + N-terminal L-alpha-aminoacyl-[peptide] (rxn49578)